MNXR177647: RXN0-2941.c

Reaction: DNA containing a recognition site = cleaved DNA
Not balanced or not checked.
Compounds:
- DNA containing a recognition site (MNXM11425; metacycM:DNA-With-Recognition-Site)
- cleaved DNA (MNXM16741; metacycM:Cleaved-DNA)
EC numbers: 3.1.21.-

The same reaction in each source database:
- ModelSEED rxn26031 (RXN0-2941.c): DNA-With-Recognition-Site = Cleaved-DNA
